Pathway figure: Transcriptome of wild-type and immortalized corneal epithelial cells
Paper: The transcriptome of wild-type and immortalized corneal epithelial cells. Kai Furuya, et al. Sci Data. 2021;8:126. PMC8105388, F3
Automatic matches of the figure's words to Homo sapiens gene names (unchecked): ORC2, ORC6, SKP2, E2F4, MCM3, MCM7, SMAD4, CDK2, MDM2, CDK7, CDC45, CDC7, CCNA1, ATR, MPST, BUB3, SMC3, STAG1, STAG2, APC, CDC20, CDC23, ANAPC13, ANAPC7, COCH, CDH1

Caption: Mapping of upregulated or downregulated genes related to the cell cycle pathway. In bar plots, 2× upregulated or 1/2 downregulated genes were mapped in the KEGG pathway. Upper arrows indicate upregulated genes and lower arrows indicate downregulated genes in the corresponding sample.
